Organism: Mammalia
Source: CORUM 5.0

Subunits:
Isl1
LDB1
Lhx8

Complex: Isl1-LDB1-Lhx8 complex